Signaling by Erythropoietin

Organism: Homo sapiens
Source: Reactome R-HSA-9006335; GO: erythropoietin-mediated signaling pathway (GO:0038162)

Erythropoietin (EPO) is a cytokine that serves as the primary regulator of erythropoiesis, the differentiation of erythrocytes from stem cells in the liver of the fetus and the bone marrow of adult mammals (reviewed in Ingley 2012, Zhang et al. 2014, Kuhrt and Wojchowski 2015). EPO is produced in the kidneys in response to low oxygen tension and binds a receptor, EPOR, located on progenitor cells: burst forming unit-erythroid (BFU-e) cells and colony forming unit-erythroid (CFU-e) cells.
The erythropoietin receptor (EPOR) exists in lipid rafts (reviewed in McGraw and List 2017) as a dimer pre-associated with proteins involved in downstream signaling: the tyrosine kinase JAK2, the tyrosine kinase LYN, and the scaffold protein IRS2. Binding of EPO to the EPOR dimer causes a change in conformation (reviewed in Watowich et al. 2011, Corbett et al. 2016) that activates JAK2, which then transphosphorylates JAK2 and phosphorylates the cytoplasmic domain of EPOR. The phosphorylated EPOR serves directly or indirectly as a docking site for signaling molecules such as STAT5, phosphatidylinositol 4,5-bisphosphate 3-kinase (PI3K), phospholipase C gamma (PLCG1, PLCG2), and activators of RAS (SHC1, GRB2:SOS1, GRB2:VAV1).
EPO activates 4 major signaling pathways: STAT5-activated transcription, PI3K-AKT, RAS-RAF-ERK, and PLC-PKC. JAK2-STAT5 activates expression of BCL2L1 (Bcl-xL) and therefore appears to be important for anti-apoptosis. PI3K-AKT appears to be important for both anti-apoptosis and proliferation. The roles of other signaling pathways are controversial but both RAS-RAF-MEK-ERK and PLCgamma-PKC have mitogenic effects. Phosphatases such as SHP1 are also recruited and downregulate the EPO signal.
EPO also has effects outside of erythropoiesis. The EPOR is expressed in various tissues such as endothelium where it can act to stimulate growth and promote cell survival (Debeljak et al. 2014, Kimáková et al. 2017). EPO and EPOR in the neurovascular system act via Akt, Wnt1, mTOR, SIRT1, and FOXO proteins to prevent apoptotic cell injury (reviewed in Ostrowski and Heinrich 2018, Maiese 2016) and EPO may have therapeutic value in the nervous system (Ma et al. 2016).
PMID: 25887776, 27164096, 24918289, 28703764, 21307776, 28629526, 29393890, 27490140, 25426117, 26549969, 22431075

Parent pathway: Signaling Pathways
Contains the pathways:
- Erythropoietin activates Phospholipase C gamma (PLCG)
- Erythropoietin activates RAS
- Erythropoietin activates STAT5
- Erythropoietin activates Phosphoinositide-3-kinase (PI3K)

Steps, following the curated links (steps without a link are placed after those that make their inputs):

(1) EPO binds EPOR:JAK2:LYN:IRS2
Reaction: EPOR:JAK2:LYN:IRS2 [plasma membrane] + EPO [extracellular region] -> EPO:EPOR:JAK2:LYN:IRS2 [plasma membrane]
Extracellular Erythropoietin (EPO) binds the EPO receptor (EPOR) located in the plasma membrane of the target cell (Jones et al. 1990, Syed et al. 1998, Remy et al. 1999, and inferred from mouse homologs). EPOR is a dimer that appears to be preassociated with downstream signaling proteins JAK2 (inferred from mouse homologs) and LYN (Chin et al. 1998, and inferred from mouse homologs) and the scaffold protein IRS2 (Verdier et al. 1997). Binding of EPO to EPOR causes a change in the conformation of the dimer which activates JAK2 (Syed et al. 1998, Remy et al. 1999, Kubatzky et al. 2001).
Where:
  EPOR:JAK2:LYN:IRS2 = complex of 2 JAK2, 2 EPOR, 2 LYN, 2 IRS2
  EPO:EPOR:JAK2:LYN:IRS2 = complex of EPOR:JAK2:LYN:IRS2, EPO
PMID: 9974393, 9334184, 2163696, 9774108, 11231127, 9573010
Leads to: step 2

(2) JAK2 transphosphorylates and is activated in response to Erythropoietin
Reaction: EPO:EPOR:JAK2:LYN:IRS2 [plasma membrane] + 24 ATP [cytosol] -> EPO:EPOR:p-Y12-JAK2:LYN:IRS2 [plasma membrane] + 24 ADP [cytosol]
Enzyme or catalyst: EPO:EPOR:JAK2:LYN:IRS2 [plasma membrane], protein tyrosine kinase activity (active unit: JAK2) (EC 2.7.10.2)
Upon binding EPO, the EPOR dimer changes conformation, resulting in activation of JAK2 associated with box 1 and box 2 of the cytoplasmic domain of each EPOR (inferred from mouse homologs). One JAK2 transphosphorylates 12 tyrosine residues of the other JAK2 thereby activating JAK2 to phosphorylate EPOR and other substrates (Arcasoy et al. 1999, Watowich et al. 1999, Erickson-Miller et al. 2000, and inferred from mouse homologs).
Where:
  EPO:EPOR:p-Y12-JAK2:LYN:IRS2 = complex of EPOR:p-12Y-JAK2:LYN:IRS2, EPO
  EPOR:p-12Y-JAK2:LYN:IRS2 = complex of 2 p-12Y-JAK2, 2 EPOR, 2 LYN, 2 IRS2
  p-12Y-JAK2: with O4'-phospho-L-tyrosine at 868, O4'-phospho-L-tyrosine at 966, O4'-phospho-L-tyrosine at 972, O4'-phospho-L-tyrosine at 1008, O4'-phospho-L-tyrosine at 813, O4'-phospho-L-tyrosine at 119, O4'-phospho-L-tyrosine at 221, O4'-phospho-L-tyrosine at 372, O4'-phospho-L-tyrosine at 373, O4'-phospho-L-tyrosine at 570, O4'-phospho-L-tyrosine at 637, O4'-phospho-L-tyrosine at 1007
PMID: 9923445, 10498627, 11007921
Leads to: step 3

(3) Phospho-JAK2 phosphorylates EPOR
Reaction: EPO:EPOR:p-Y12-JAK2:LYN:IRS2 [plasma membrane] + 16 ATP [cytosol] -> 16 ADP [cytosol] + EPO:p-8Y-EPOR:p-12Y-JAK2:LYN:IRS2 [plasma membrane]
Enzyme or catalyst: EPO:EPOR:p-Y12-JAK2:LYN:IRS2 [plasma membrane], protein tyrosine kinase activity (active unit: p-12Y-JAK2) (EC 2.7.10.2)
Phosphorylated JAK2 phosphorylates 8 tyrosine residues in the cytoplasmic tail of EPOR (Dusanter-Fourt et al. 1992, McGraw et al. 2012, and inferred from mouse homologs). The phosphorylated residues then serve as binding sites for scaffold proteins such as CRKL and GAB1 and downstream signaling proteins such as STAT5, phospholipase C, and phosphatidylinositol 3-kinase.
Where:
  EPO:p-8Y-EPOR:p-12Y-JAK2:LYN:IRS2 = complex of p-8Y-EPOR:p-12Y-JAK2:LYN:IRS2, EPO
  p-8Y-EPOR:p-12Y-JAK2:LYN:IRS2 = complex of 2 p-12Y-JAK2, 2 LYN, 2 p-8Y-EPOR, 2 IRS2
  p-8Y-EPOR: with O4'-phospho-L-tyrosine at 368, O4'-phospho-L-tyrosine at 426, O4'-phospho-L-tyrosine at 454, O4'-phospho-L-tyrosine at 456, O4'-phospho-L-tyrosine at 468, O4'-phospho-L-tyrosine at 485, O4'-phospho-L-tyrosine at 489, O4'-phospho-L-tyrosine at 504
PMID: 22509308, 1375226
Leads on, in another pathway, to: EPO:phospho-EPOR:phospho-JAK2:LYN:IRS2 binds STAT5 (in Erythropoietin activates STAT5); EPO:phospho-EPOR:phospho-JAK2:LYN:IRS2 binds PLCgamma (in Erythropoietin activates Phospholipase C gamma (PLCG)); EPO:p-EPOR:p-JAK2:LYN:IRS2 binds CRKL:RAPGEF1 (in Erythropoietin activates RAS); EPO:phospho-EPOR:phospho-JAK2:LYN:IRS2 phosphorylates IRS2 (in Erythropoietin activates Phosphoinositide-3-kinase (PI3K)); EPO:phospho-EPOR:phospho-JAK2:LYN:IRS2 binds GAB1 (in Erythropoietin activates Phosphoinositide-3-kinase (PI3K)); EPO:phospho-EPOR:phospho-JAK2:LYN:IRS2 binds PI3K (in Erythropoietin activates Phosphoinositide-3-kinase (PI3K))

(4) EPOR binds EPOR agonists
Reaction: EPOR agonists [extracellular region] + EPOR:JAK2:LYN:IRS2 [plasma membrane] -> EPOR agonists:EPOR:JAK2:LYN:IRS2 [plasma membrane]
Erythropoietin (EPO) is a growth factor produced in the kidneys that stimulates the production of red blood cells. It works by promoting the division and differentiation of committed erythroid progenitors in the bone marrow. EPO binds to the erythropoietin receptor (EPOR) and triggers the JAK2/STAT5 signalling cascade which ultimately signals the activatation of nuclear target genes involved in cell division or differentiation, including the apoptosis inhibitor Bcl-x. The inhibition of apoptosis is critical in erythroid differentiation. EPO also activates other intracellular proteins involved in erythroid cell proliferation and survival.
The PEGylated functional analogue of EPO (peginesatide) and recombinant EPO forms (the epoetins) are used for the treatment of patients with anemia associated with various clinical conditions, such as chronic renal failure, antiviral drug therapy and chemotherapy (Bennet et al. 2004, Singh et al. 2006, Besarab et al. 2012, Zabaneh et al. 2015, Fishbane & Shah 2015, Zadeh 2017)
Where:
  EPOR agonists = any of peginesatide (7447), epoetin alfa (4921), epoetin zeta (160703832), epoetin beta (46508122), epoetin theta (135315770), darbepoetin alfa (46504480), methoxy polyethylene glycol-epoetin beta (347910408)
  EPOR agonists:EPOR:JAK2:LYN:IRS2 = complex of EPOR agonists, EPOR:JAK2:LYN:IRS2
PMID: 24584613, 22935486, 17108343, 15459301, 28142147, 25582283

Members (sub-pathways included) (32): 135315770, 160703832, 347910408, 46504480, 46508122, 4921, 7447, CRKL, EPO, EPOR, GAB1, GRB2, HRAS, IRS2, JAK2, KRAS, LYN, NRAS, PIK3CA, PIK3CB, PIK3CD, PIK3CG, PIK3R1, PIK3R5, PLCG1, PLCG2, RAPGEF1, SHC1, SOS1, STAT5A, STAT5B, VAV1